Ciclopirox
Rattus norvegicus, Comparative Toxicogenomics Database, MeSH D000077768

Interactions in context:
- Ciclopirox results in increased expression of and results in increased localization of HIF1A protein (PMID 14600837)

Effects on cell and tissue processes:
- Ciclopirox inhibits the reaction [linsidomine results in increased cell death], in Astrocytes, Cells, Cultured (PMID 12243770)
- Ciclopirox inhibits the reaction [linsidomine results in decreased regulation of mitochondrial membrane potential], in Astrocytes, Cells, Cultured (PMID 12243770)
- Ciclopirox inhibits the reaction [Peroxynitrous Acid results in decreased regulation of mitochondrial membrane potential], in Astrocytes, Cells, Cultured (PMID 12243770)
